glycerol-3-phosphate acyltransferase
KEGG ortholog K13508
Symbol: GPAT
EC: 2.3.1.15, 2.3.1.198

Reactions catalysed:
  sn-Glycerol 3-phosphate + Acyl-CoA <=> 1-Acyl-sn-glycerol 3-phosphate + CoA (R00851)
  sn-Glycerol 3-phosphate + Acyl-CoA <=> 2-Acyl-sn-glycerol 3-phosphate + CoA (R06872)
  Acyl-[acyl-carrier protein] + sn-Glycerol 3-phosphate <=> 1-Acyl-sn-glycerol 3-phosphate + Acyl-carrier protein (R09380)

Pathways:
  Glycerolipid metabolism (map00561)
  Glycerophospholipid metabolism (map00564)
  Metabolic pathways (map01100)
  Biosynthesis of secondary metabolites (map01110)

Modules:
  Triacylglycerol biosynthesis (M00089)

Functional classification:
  KEGG Orthology (KO) > Brite Hierarchies > Protein families: metabolism > Lipid biosynthesis proteins
  Enzymes > 2. Transferases > 2.3  Acyltransferases > 2.3.1  Transferring groups other than aminoacyl groups > 2.3.1.15  glycerol-3-phosphate 1-O-acyltransferase
  Enzymes > 2. Transferases > 2.3  Acyltransferases > 2.3.1  Transferring groups other than aminoacyl groups > 2.3.1.198  glycerol-3-phosphate 2-O-acyltransferase
  Lipid biosynthesis proteins > Phospholipid acyltransferase > GPAT

Genes in model organisms:
  Arabidopsis thaliana (thale cress): GPAT4, GPAT2, GPAT1, GPAT6, GPAT5, GPAT8, GPAT3, GPAT7
  Oryza sativa japonica (Japanese rice): 107275959, 4324826, 4326672, 4326728, 4326982, 4327112, 4328061, 4334681, 4338289, 4338951, 4338997, 4351119, 4352530

Cross-references:
  GO: 0004366

References:
  Zheng Z et al. Arabidopsis AtGPAT1, a member of the membrane-bound glycerol-3-phosphate acyltransferase gene family, is essential for tapetum differentiation and male fertility. Plant Cell 15:1872-87 (2003) PMID:12897259
  Yang W et al. A distinct type of glycerol-3-phosphate acyltransferase with sn-2 preference and phosphatase activity producing 2-monoacylglycerol. Proc Natl Acad Sci U S A 107:12040-5 (2010) PMID:20551224 [EC:2.3.1.198]
